Text mining of the figure suggests these Homo sapiens genes: FAS, FADD, TRADD, TRAF2, DAXX, TRAF6, TAB1, MAPKAPK2, MAPKAPK3, MAX, STAT1, ATF2, ELK1, SRF

Caption: p38 MAPK canonical signalling pathway. Genes are colored according to the log ratio gene expression values between tumors with concomitant CIS and tumors without concomitant CIS. Yellow gene-symbols indicate up-regulation and blue gene symbols indicate down-regulation. The pathway is from the Ingenuity software.
Paper: Bioinformatic identification of FGF, p38-MAPK, and calcium signalling pathways associated with carcinoma in situ in the urinary bladder. Malene Herbsleb, et al. BMC Cancer. 2008;8:37-37. PMC2268699, Figure 1
Pathway figure: p38 MAPK canonical signalling pathway
